Organism: Homo sapiens
Source: HGNC, mainclass

Members (11):
OPN1LW, OPN1MW, OPN1MW2, OPN1MW3, OPN1SW, OPN3, OPN4, OPN5, RGR, RHO, RRH

Category: Opsin receptors